Reaction: H2O + 2-Aminobenzoyl-NLRSSKQ-N-(2,4-dinitrophenyl)ethylenediamine <-> SSKQ-N-(2,4-dinitrophenyl)ethylenediamine + 2-Aminobenzoyl-NLR (SABIO-RK)

Homo sapiens: Serine endopeptidases (EC 3.4.21), KLK6 (Q92876). Source: Substrate specificity of human kallikrein 6: salt and glycosaminoglycan activation effects (PMID 16321973).
  2-Aminobenzoyl-NLRSSKQ-N-(2,4-dinitrophenyl)ethylenediamine + H2O => 2-Aminobenzoyl-NLR + SSKQ-N-(2,4-dinitrophenyl)ethylenediamine; recombinant; pH 7.5, 37 °C; kcat/Km(2-Aminobenzoyl-NLRSSKQ-N-(2,4-dinitrophenyl)ethylenediamine) 1.198e+06 M^-1 s^-1, kcat 7.9 s^-1, concentration(2-Aminobenzoyl-NLRSSKQ-N-(2,4-dinitrophenyl)ethylenediamine) 1e-07 to 1e-05 M, Km(2-Aminobenzoyl-NLRSSKQ-N-(2,4-dinitrophenyl)ethylenediamine) 6.6e-06 M, concentration(unknown compound) 7.5e-09 to 1.5e-08 M
  H2O + 2-Aminobenzoyl-NLRSSKQ-N-(2,4-dinitrophenyl)ethylenediamine => 2-Aminobenzoyl-NLR + SSKQ-N-(2,4-dinitrophenyl)ethylenediamine; recombinant; pH 9, 37 °C; kcat 2.4 s^-1, concentration(2-Aminobenzoyl-NLRSSKQ-N-(2,4-dinitrophenyl)ethylenediamine) 1e-07 to 1e-05 M, concentration(unknown compound) 7.5e-09 to 1.5e-08 M, Km(2-Aminobenzoyl-NLRSSKQ-N-(2,4-dinitrophenyl)ethylenediamine) 1.72e-05 M, kcat/Km(2-Aminobenzoyl-NLRSSKQ-N-(2,4-dinitrophenyl)ethylenediamine) 1.4e+05 M^-1 s^-1